Selenocysteinyl-tRNA(Sec) biosynthesis in Pseudomonas aeruginosa (strain ATCC 15692 / DSM 22644 / CIP 104116 / JCM 14847 / LMG 12228 / 1C / PRS 101 / PAO1)

Class: Aminoacyl-tRNA biosynthesis

Sub-pathway: L-seryl-tRNA(Sec) from L-serine and tRNA(Sec)
Step 1 of 1: Serine--tRNA ligase, gene serS (PA2612), UniProt Q9I0M6, EC 6.1.1.11
  tRNA(Ser) + L-serine + ATP = L-seryl-tRNA(Ser) + AMP + diphosphate + H(+) [RHEA:12292]
  tRNA(Sec) + L-serine + ATP = L-seryl-tRNA(Sec) + AMP + diphosphate + H(+) [RHEA:42580]
  Location: Cytoplasm
  Function: Catalyzes the attachment of serine to tRNA(Ser). Is also able to aminoacylate tRNA(Sec) with serine, to form the misacylated tRNA L-seryl-tRNA(Sec), which will be further converted into selenocysteinyl-tRNA(Sec).
  Evidence for the pathway: by sequence model

Sub-pathway: selenocysteinyl-tRNA(Sec) from L-seryl-tRNA(Sec) (bacterial route)
Step 1 of 1: L-seryl-tRNA(Sec) selenium transferase, gene selA (PA4808), UniProt Q9HV01, EC 2.9.1.1
  L-seryl-tRNA(Sec) + selenophosphate + H(+) = L-selenocysteinyl-tRNA(Sec) + phosphate [RHEA:22728]
  Cofactors: pyridoxal 5'-phosphate
  Location: Cytoplasm
  Evidence for the pathway: by sequence model
